Identification of biomarkers and the mechanisms of multiple trauma complicated with sepsis using metabolomics
Identification of biomarkers and the mechanisms of multiple trauma complicated with sepsis using metabolomics. Ke Feng, et al. Front Public Health. 2022;10:923170. PMC9387941, F5

Metabolic pathways among NC, MT and MTS groups. Bubble diagram of the metabolic pathways of MTS vs. MT (A), MT vs. NC (B), and MTS vs. NC (C) in the ESI+ model. Bubble diagram of the metabolic pathways of MTS vs. MT (D), MT vs. NC (E) and MTS vs. NC (F) in the ESI- model. The –ln(p) values from the pathway enrichment analysis are indicated on the horizontal axis, and impact values are indicated on the vertical axis. The colors and sizes of the shapes represent the effects of the pairwise comparison, and the larger red shapes indicate a greater effect on the pathway. (G) Schematic overview of the metabolites with plasma levels significantly altered in multiple trauma complicated with sepsis. Metabolites with increased levels are in red and those with decreased levels are in blue; Solid lines denote direct reactions; dotted lines denote indirect reactions; arrowhead indicates direction of the reaction; double arrowhead indicates direction of the reversible reactions. (A–F) were drawn by R version 4.0.2.
